Slc25a25 (MGI:MGI:1915913)
GO-CAM causal activity model. Organism: Mus musculus.

Annotated activities:
- Slc25a25 acts causally upstream of or within ATP metabolic process [PMID 21296886]
- Slc25a25 acts causally upstream of or within calcium ion transmembrane transport [PMID 21296886]
- Slc25a25 acts causally upstream of or within multicellular organism growth [PMID 21296886]
- Slc25a25 acts causally upstream of or within cellular respiration (occurs in fibroblast) [PMID 21296886]
- Slc25a25 acts causally upstream of or within adipose tissue development [PMID 21296886]
- Slc25a25 acts causally upstream of or within response to activity [PMID 21296886]
- Slc25a25 acts causally upstream of or within response to dietary excess [PMID 21296886]
- Slc25a25 acts causally upstream of or within response to food [PMID 21296886]
- Slc25a25 acts causally upstream of or within camera-type eye development [PMID 21296886]
Other statements:
- Slc25a25 (located in mitochondrion (part of liver)) [PMID 23344948]
- Slc25a25 (located in mitochondrion) [PMID 18614015]